CNTN1 (contactin 1)
Signalling relations curated in SPIKE. Organism: Homo sapiens.

Upstream: ATM regulates (effect not stated) CNTN1 by phosphorylation. Shelly
Interacts with: PRNP (IP) [PMID 16713569]; FYN (IP) [PMID 16713569]; NOTCH2 [PMID 14567914]; NOTCH1 (IP) [PMID 14567914, 16713569]